Cimicifuga rhizome (JP19)
KEGG drug D06745
Also called: Cimicifugae rhizoma

## Properties
* Source: Cimicifuga simplex, Cimicifuga dahurica, Cimicifuga foetida, Cimicifuga heracleifolia
* Component: Visnagin, Cimifugin, Ferulic acid , Cycloartenol, Cimigenol, Dahurinol, Acerinol, Cimicifugoside, Visamminol, beta-Sitosterol, Stigmasterol, Norvisnagin, Isoferulic acid, (Cimifugenin | Indolinone derivative)

## Efficacy
* Antiedemic, Antipyretic

## Classification
* Anatomical Therapeutic Chemical (ATC) classification > G GENITO URINARY SYSTEM AND SEX HORMONES > G02 OTHER GYNECOLOGICALS > G02C OTHER GYNECOLOGICALS > G02CX Other gynecologicals > G02CX04 Cimicifugae rhizoma
* Therapeutic category of drugs in Japan > 5  Crude drugs and Chinese medicine formulations > 51  Crude drugs > 510  Crude drugs > 5100  Crude drugs
* Risk category of Japanese OTC drugs > Second-class OTC drugs > Crude drugs > Cimicifuga rhizome
* Risk category of Japanese OTC drugs > Third-class OTC drugs > Crude drugs > Cimicifuga rhizome
* Traditional Chinese Medicine in Japan > Crude drugs > Diaphoretic drugs > Diaphoretic drugs pungent in flavor and cool in property
* Crude drugs > Dicot plants: others > Ranunculaceae (buttercup family)
* Drugs listed in the Japanese Pharmacopoeia > Crude drugs

## Comment
* Ranunculaceae (buttercup family) Cimicifuga simplex, Cimicifuga dahurica, Cimicifuga foetida, Cimicifuga heracleifolia rhizome
* Major component: Cimigenol
* Therapeutic category: 5100
* ATC code: G02CX04
* Product: D06745<JP>

## Cross-references
* PubChem: 47208396
